Glycosphingolipid biosynthesis - ganglio series in Arabidopsis thaliana
Subsystem of Published model iRS1597, a genome-scale metabolic model of Arabidopsis thaliana. It holds 2 reactions and 4 genes.
The model file names no subsystems; reactions are grouped by the subsystem or pathway that their identifiers have in BiGG, VMH, KEGG or MetaCyc, so a group may be only a fragment of its pathway.

1. D-Galactosyl-N-acetyl-D-galactosaminyl-(N-acetylneuraminyl)-D-
   H2O + Glycan (G00110_c) => Galactose + Glycan (G00109_c)  (cytoplasm)
   Genes: BGAL2 [AT3G52840] or AT3G54440

2. N-Acetyl-D-galactosaminyl-(N-acetylneuraminyl)-D-galactosyl-D-
   H2O + Glycan (G00109_c) => N-Acetyl-D-galactosamine + Glycan (G00108_c)  (cytoplasm)
   Genes: HEXO2 [AT1G05590] or HEXO1 [AT3G55260]